MNXR97649: DUTP transport via dTDP antiport

Reaction: dTDP [side 1] + dUTP [side 2] = dTDP [side 2] + dUTP [side 1]
Mass and charge balanced. Transport between compartments.

The same reaction in each source database:
- BiGG DNDPt37m (DUTP transport via dTDP antiport): DTDP C10H13N2O11P2 [cytosol] + DUTP C9H11N2O14P3 [mitochondrion] = DUTP C9H11N2O14P3 [cytosol] + DTDP C10H13N2O11P2 [mitochondrion]
- VMH DNDPt37m: dTDP [mitochondrion] + dUTP [cytosol] => dTDP [cytosol] + dUTP [mitochondrion]
